BOP1: innate immunity interactions
Curated in InnateDB. Organism: Homo sapiens.

- BOP1 interacts with RNF2 (physical association). anti bait coimmunoprecipitation, epithelial cell, prostate gland, PMID 24457600; affinity chromatography technology, PMID 24457600